Target: CHN1
Organism: Homo sapiens
Identifier: P15882
Protein name: N-chimaerin

Regulation collected from pathway and interaction resources:
- ACVR1 (Activin receptor type-1) acts on CHN1 [HPRD, PhosphoPoint; PMID 15761153]
- BMPR1B (Bone morphogenetic protein receptor type-1B) acts on CHN1 [HPRD, PhosphoPoint; PMID 15761153]
- ERBB2 (Receptor tyrosine-protein kinase erbB-2) acts on CHN1 [DOMINO, PhosphoPoint, SPIKE; PMID 16273093]
- TGFBR1 (TGF-beta receptor type-1) acts on CHN1 [HPRD, PhosphoPoint; PMID 15761153]
- AR (Androgen receptor) regulates transcription of CHN1 [HTRIdb; PMID 20610535]
- MYCN (N-myc proto-oncogene protein) induces transcription of CHN1 [HTRI, HTRIdb, DoRothEA confidence D; PMID 16093321]
- TP63 (Tumor protein 63) induces transcription of CHN1 [HTRI, HTRIdb, DoRothEA confidence D; PMID 17521434]
- Binding partners, no direction known: GTF3C1 [HPRD, SPIKE; PMID 16169070]; HEMK1 [HuRI, IntAct; PMID 25416956, 31515488, 32296183]; NCK2 [HINT, HuRI, IntAct; PMID 25910212, 21516116, 25416956, 31515488, 32296183]; RPS3A [HPRD, SPIKE; PMID 16169070]

Intercellular roles and location: intracellular